Organism: Escherichia coli K-12 MG1655
EC: 3.1.-.-
General function: DNA catabolic process
Specific function: Putative deoxyribonuclease.

Gene Ontology:
Function: deoxyribonuclease activity; DNA catabolic process; endodeoxyribonuclease activity, producing 5'-phosphomonoesters; metal ion binding

Protein: Uncharacterized deoxyribonuclease YcfH (ycfH, b1100, UniProt P0AFQ7)